Organism: Nitrobacter winogradskyi (strain ATCC 25391 / DSM 10237 / CIP 104748 / NCIMB 11846 / Nb-255)

Sub-pathway: pyridoxine 5'-phosphate from D-erythrose 4-phosphate
Step 5 of 5: Pyridoxine 5'-phosphate synthase, gene pdxJ (Nwi_1921), UniProt Q3SRB0, EC 2.6.99.2
  3-amino-2-oxopropyl phosphate + 1-deoxy-D-xylulose 5-phosphate = pyridoxine 5'-phosphate + phosphate + 2 H2O + H(+) [RHEA:15265]
  Location: Cytoplasm
  Function: Catalyzes the complicated ring closure reaction between the two acyclic compounds 1-deoxy-D-xylulose-5-phosphate (DXP) and 3-amino-2-oxopropyl phosphate (1-amino-acetone-3-phosphate or AAP) to form pyridoxine 5'-phosphate (PNP) and inorganic phosphate.
  Evidence for the pathway: by sequence model

Pathway: pyridoxine 5'-phosphate biosynthesis (cofactor biosynthesis) in Nitrobacter winogradskyi (strain ATCC 25391 / DSM 10237 / CIP 104748 / NCIMB 11846 / Nb-255).
